Relations of Homo sapiens DNAJC17 in Comparative Toxicogenomics Database, through Pathway Commons
This database curates links between chemicals and genes. Its gene-to-gene pairs are inferred by rule, often only because both genes are linked to the same chemical, so the cited papers may not show a direct effect.

DNAJC17 has its expression controlled by PPARA [PMID 19710929].
DNAJC17 is affected by 17beta-estradiol [PMID 23019147]; CGP 52608 [PMID 28238834]; Lactic Acid [PMID 30851411]; N(alpha)-methyl-L-tryptophan [PMID 31054353]; acrylamide [PMID 32763439]; aflatoxin B1 [PMID 27153756]; benzo[a]pyrene [PMID 27901495]; bisphenol A [PMID 29275510]; genistein [PMID 18847459]; paracetamol [PMID 29067470, 33387578]; pirinixic acid [PMID 19710929]; sunitinib [PMID 31533062]; trichostatin A [PMID 28542535]; urethane [PMID 28818685]; valproic acid [PMID 29154799].
DNAJC17 is in a complex with RORA.